L-serine biosynthesis in Methanosarcina mazei (strain ATCC BAA-159 / DSM 3647 / Goe1 / Go1 / JCM 11833 / OCM 88) (Methanosarcina frisia)

Class: Amino-acid biosynthesis

Sub-pathway: L-serine from 3-phospho-D-glycerate
Step 2 of 3: Phosphoserine aminotransferase, gene serC (MM_2911), UniProt Q8PT12, EC 2.6.1.52
  O-phospho-L-serine + 2-oxoglutarate = 3-phosphooxypyruvate + L-glutamate [RHEA:14329]
  4-(phosphooxy)-L-threonine + 2-oxoglutarate = (R)-3-hydroxy-2-oxo-4-phosphooxybutanoate + L-glutamate [RHEA:16573]
  Cofactors: pyridoxal 5'-phosphate
  Location: Cytoplasm
  Function: Catalyzes the reversible conversion of 3-phosphohydroxypyruvate to phosphoserine and of 3-hydroxy-2-oxo-4-phosphonooxybutanoate to phosphohydroxythreonine.
  Evidence for the pathway: by sequence model
